Caption: Molecular pathways for hydrotropism in the Arabidopsis root tip. A Root anatomy and developmental zones. Cell types are color coded. Meristematic (MZ), transition (TZ), and elongation (EZ) zones are indicated. B Unequal water potential (ψ) triggers ABA signaling and enhances cell elongation through MIZ1 activity in cortical tissue on the dry side [10]. ABA-dependent MIZ1 regulates asymmetric cytokinin (CK) distribution in the distal root tip, resulting in higher cell proliferation on the dry side [29]. MIZ1 antagonizes the gravitropic response through the inhibition of PIN-mediated auxin redistribution, in order to strengthen the hydrotropic response [30]. MIZ1 directly inhibits the endoplasmic reticulum Ca2+ ATPase (ECA1) to release Ca2+ into the cytosol, with a higher distribution on the dry side [21]. Cytosolic Ca.2+ travels through the phloem (indicated as P on top of the root) and into adjacent tissue layers. Root cross section adapted from De Smet et al. [35]
Paper: Shaping with water: linking moisture perception to development in plant roots. William P. Dwyer, et al. BMC Biol. 2026;24(NA). PMC12895751, F1
Pathway figure: Molecular pathways for hydrotropism in the Arabidopsis root tip
